MNXR169414: reaction in the MetaNetX namespace

Reaction: reduced [NADPH--hemoprotein reductase] (MNXM1090405) + (5Z,8Z,11Z,14Z)-eicosatetraenoate (MNXM1107770) + O2 (MNXM735438) = oxidized [NADPH--hemoprotein reductase] (MNXM1090406) + (8R,9S)-epoxy-(5Z,11Z,14Z)-eicosatrienoate (MNXM163053) + H2O (WATER)
Not balanced or not checked.
Compounds:
- reduced [NADPH--hemoprotein reductase] (MNXM1090405; rheaG:11964)
- (5Z,8Z,11Z,14Z)-eicosatetraenoate (MNXM1107770; chebi:32395), C20H31O2, charge -1, SMILES CCCCC/C=C\C/C=C\C/C=C\C/C=C\CCCC(=O)[O-]
- O2 (MNXM735438; chebi:15379), O2, charge 0, SMILES O=O
- oxidized [NADPH--hemoprotein reductase] (MNXM1090406; rheaG:11965)
- (8R,9S)-epoxy-(5Z,11Z,14Z)-eicosatrienoate (MNXM163053; chebi:131975), C20H31O3, charge -1, SMILES CCCCC/C=C\C/C=C\C[C@@H]1O[C@@H]1C/C=C\CCCC(=O)[O-]
- H2O (WATER; mnx:WATER), H2O, charge 0, SMILES [H]O[H]

The same reaction in each source database:
- Rhea 49884: (5Z,8Z,11Z,14Z)-eicosatetraenoate + reduced [NADPH--hemoprotein reductase] + O2 = (8R,9S)-epoxy-(5Z,11Z,14Z)-eicosatrienoate + oxidized [NADPH--hemoprotein reductase] + H2O + H(+)
